A pathway in Mus musculus.

How the pathway is wired (the order is not curated; it follows the arrows of the diagram):
1. GABAB2R (Gabbr2) -> Plcb4
2. Plcb4 -> PKCz (Prkcz)
3. PKCz (Prkcz) -> Cav2.2
4. PKCz (Prkcz) -> JNK2 (Mapk9)
5. JNK2 (Mapk9) -> Dab1:Aplp2 complex
6. AGRIN (Agrn) -> nAChRa4
7. AGRIN (Agrn) -> nAChRa2
8. GABAB2R (Gabbr2) -> GIRK2 (Kcnj6)
9. Plcb4 -| PIP2
10. PKCz (Prkcz) -| GIRK2 (Kcnj6)
11. PIP2 -> GIRK2 (Kcnj6)
12. Syntaxin1:Cask:Munc18 (Stxbp2) complex -| Slo (Kcnma1)
13. neurochondrin (Ncdn) -| Camk2g
14. Camk2g -> GIRK2 (Kcnj6)
15. SKIP (Snw1) -> N-Cadherin (Cdh2):a-catenin complex
16. N-Cadherin (Cdh2):a-catenin complex -> GluR6 (Grik2):Cask complex
17. N-Cadherin (Cdh2):a-catenin complex -> 2xLAR complex
18. GluR6 (Grik2):Cask complex -| Camk2g
19. Rap1gap -| Rap1 (Terf2ip)
20. NIK/Mapk4 -> JNK2 (Mapk9)
21. PIP2 -> Kcnq2:Ankyrin G (Ank3) complex

Also drawn, without a connecting line: GlyRa2:Gephrin (Gphn) complex; EphrinA5R:EphrinA5 (Efna5) complex; GABAARg2 (Gabrg2):Gephrin (Gphn) complex; Igsf4a (Cadm1):4.1B (Epb41l3):CASK complex; PMCA1 (Atp2b1):CASK (Csn3):4.1R (Epb41) complex; 4.1N (Epb41l1):Igsf4b (Cadm3) complex; Chl1:Ankyrin G (Ank3) complex; 4.1G (Epb41l2):4.1R (Epb41) complex; Cav2.2:CASK:4.1R (Epb41) complex; NMDAR1 (Grin1):Dab1:Integrin a2 complex; Syntaxin 2 (Stx2); GluR6 (Grik2); Calsyntenin (Clstn1); NMDAR2B (Grin2b); Slo (Kcnma1); MAP4; Clasp1; Netrin G1 (Ntng1); Neogenin (Neo1)

Members (42): Cav2, Epb41l2, Mapk4, Cdh2, Snw1, Map4, Agrn, Clstn1, Kcnj6, Clasp1, Kcnma1, Cask, Ncdn, Gabrg2, Mapk9, Atp2b1, Plcb4, Rap1gap, Stx2, Camk2g, Cadm1, Neo1, Gphn, Csn3, Dab1, Aplp2, Kcnq2, Stxbp2, Epb41, Epb41l3, Chl1, Ntng1, Terf2ip, Efna5, Grin2b, Grin1, Ank3, Grik2, Prkcz, Gabbr2, Epb41l1, Cadm3

Compounds: PIP2

Pathway name: Splicing factor NOVA regulated synaptic proteins
Mus musculus pathway, WikiPathways WP1983
Classified as: cadherin mediated signaling pathway

Synaptic Communication influenced by NOVA-splicing regulation

Diagram labels: PIP2; Legend; validated target; CLIP predicted target; validated target - predicted by bioinformatics; validated target - predicted by splicing microarray; validated target - predicted by CLIP; Pre-synaptic neuron; Post-synaptic neuron
Notes on components:
- Cav2.2: Validated target - predicted by splicing microarray
- 4.1G (Epb41l2): Validated target - predicted by splicing microarray
- NIK/Mapk4: Validated target - predicted by splicing microarray
- LAR: Validated target - predicted by splicing microarray
- SKIP (Snw1): Validated target - predicted by splicing microarray
- MAP4: Validated target - predicted by bioinformatics
- AGRIN (Agrn): Validated target - predicted by splicing microarray
- Calsyntenin (Clstn1): Validated target - predicted by splicing microarray
- EphrinA5R: Validated target - predicted by splicing microarray
- GIRK2 (Kcnj6): CLIP predicted target
- Clasp1: Validated target - predicted by splicing microarray
- Slo (Kcnma1): Validated target - predicted by splicing microarray
- CASK: Validated target - predicted by splicing microarray
- neurochondrin (Ncdn): Validated target - predicted by splicing microarray
- GlyRa2: Validated target
- GABAARg2 (Gabrg2): Validated target
- JNK2 (Mapk9): Validated target - predicted by CLIP
- PMCA1 (Atp2b1): Validated target - predicted by splicing microarray
- Plcb4: Validated target - predicted by splicing microarray
- Rap1gap: Validated target - predicted by splicing microarray
- Syntaxin 2 (Stx2): Validated target - predicted by splicing microarray
- Camk2g: Validated target - predicted by splicing microarray
- a-catenin: Validated target - predicted by splicing microarray
- Igsf4a (Cadm1): Validated target - predicted by splicing microarray
- Neogenin (Neo1): Validated target - predicted by CLIP
- nAChRa2: CLIP predicted target
- Cask: Validated target - predicted by splicing microarray
- Gephrin (Gphn): Validated target - predicted by splicing microarray
- CASK (Csn3): Validated target - predicted by splicing microarray
- Dab1: Validated target - predicted by bioinformatics
- Aplp2: Validated target - predicted by splicing microarray
- Kcnq2: Validated target - predicted by splicing microarray
- Munc18 (Stxbp2): Validated target - predicted by splicing microarray
- 4.1R (Epb41): Validated target - predicted by splicing microarray
- 4.1B (Epb41l3): Validated target - predicted by splicing microarray
- Chl1: Validated target - predicted by splicing microarray
- Netrin G1 (Ntng1): Validated target - predicted by splicing microarray
- EphrinA5 (Efna5): Validated target - predicted by splicing microarray
- NMDAR2B (Grin2b): CLIP predicted target
- NMDAR1 (Grin1): Validated target - predicted by splicing microarray
- Ankyrin G (Ank3): Validated target - predicted by splicing microarray
- GluR6 (Grik2): Validated target - predicted by splicing microarray
- PKCz (Prkcz): CLIP predicted target
- GABAB2R (Gabbr2): CLIP predicted target
- nAChRa4: CLIP predicted target
- 4.1N (Epb41l1): Validated target - predicted by bioinformatics
- Igsf4b (Cadm3): Validated target - predicted by bioinformatics
- Integrin a2: Validated target - predicted by bioinformatics
References:
- J. Ule et al. (2006) An RNA map predicting Nova-dependent splicing regulation. Nature. PMID 17065982
- Ule J et al. (2005) Nova regulates brain-specific splicing to shape the synapse. Nat Genet. PMID 16041372